MLL4 and MLL3 complexes regulate expression of PPARG target genes in adipogenesis and hepatic steatosis (part 5 of 6)

Organism: Homo sapiens
Source: Reactome R-HSA-9841922

Part of: Epigenetic regulation of adipogenesis genes by MLL3 and MLL4 complexes

Steps, following the curated links (steps without a link are placed after those that make their inputs), 37 in all:

Step 11: MLL4-ASCOM, (MLL3-ASCOM) complex monomethylates nucleosomes at PPARG:RXRA-bound enhancers
The KMT2D (MLL4)-ASCOM and KMT2C (MLL3)-ASCOM complexes methylate H3K4 at nucleosomes of PPARG target genes during adipogenesis, thus creating an active chromatin mark. A flavonoid, kaempferol, is a PPARG antagonist that prevents rosiglitazone-induced association of Mll4 with Pparg at Pparg target loci and H3K4 methylation of nucleosomes associated with Pparg targets in mouse adipocytes (Park et al. 2022). As MLL3 and MLL4 mostly function as H3K4 monomethyl transferases, histone modifications at all target gene loci are shown as monomethylation (H3K4me1). At some target loci other types of H3K4 methylation (di- and trimethylation) have been reported, as indicated below. KMT2C/KMT2D-dependent H3K4 methylation has been shown at the following PPARG target genes:
CD36 gene (Kim et al. 2016: MLL4-dependent increase in H3K4me1 levels coincident with PPARG and KMT2D recruitment to regulatory gene elements was detected in steatotic mouse hepatocytes)
CEBPA gene (Cho et al. 2009: H3K4me3 signal at the CEBPA proximal promoter is reduced upon deletion of PAXIP1 - PTIP - in mouse embryonic fibroblasts - MEFs; in mouse white preadipocyte line 3T3-L1; H3K4me3 is enriched around the transcription start sites of CEBPA before and after the onset of differentiation; in differentiating mouse brown preadipocytes, H3K4me3 is enriched around the transcription start site of CEBPA in a PAXIP1-dependent manner)
CIDEC gene (Kim et al. 2016: KMT2D-dependent increase in H3K4me1 levels coincident with PPARG and KMT2D recruitment to regulatory gene elements was detected in steatotic mouse hepatocytes)
FABP4 gene (Lee et al. 2008: the kinetics of H3K4 trimethylation at the mouse FABP4 gene locus corresponds to the kinetics of KMT2C/KMT2D recruitment, and is followed by H3 and H4 acetylation; PPARG ligand rosiglitazone induced H3K4 trimethylation in MEFs which was abolished in NCOA6 null cells and significantly attenuated in Kmt2c delta/delta MEFs that express catalytically inactive KMT2C)
PPARG (Cho et al. 2009: in MEFs, which only express PPARG1 but not PPARG2 isoform of PPARG, increased trimethylation of the PPARG1 proximal promoter at H3K4 - H3K4me3 mark of active chromatin - was dependent on the presence of PAXIP1 (PTIP), an accessory subunit of MLL3 and MLL4 complexes; in mouse white preadipocyte line 3T3-L1, H3K4me3 is enriched around the transcription start sites of PPARG1 and PPARG2 before and after the onset of differentiation; in differentiating mouse brown preadipocytes, H3K4me3 is enriched around the transcription start sites of PPARG1 and PPARG2 in a PAXIP1-dependent manner)
SCD gene (Kim et al. 2016: KMT2D-dependent increase in H3K4me1 levels coincident with PPARG and KMT2D recruitment to regulatory gene elements was detected in steatotic mouse hepatocytes)
Targeted knock-in of Kmt2d (Mll4) mutant with deleted SET domain in somatic precursor cells of brown adipose tissue and skeletal muscle leads to death immediately after birth due to breathing malfunction, with affected mice showing similar brown adipose tissue mass but altered morphology and reduced muscle mass compared to wild type mice (Jang et al. 2019). When targeted knock-in involves both Kmt2c (Mll3) and Kmt2d mutants with deleted SET domains, affected mice also die immediately after birth, but show a profound reduction in brown adipose tissue and muscle mass (Jang et al. 2019). Deletion of SET domains in Kmt2c and Kmt2d decreases global levels of H3K4me1 and H3K4me2 but not H3K4me3 in mouse brown preadipocytes (Jang et al. 2019). Deletion of Kmt2c and Kmt2d SET domains reduces protein levels of Kmt2c, Kmt2d, and the accessory protein of Mll3/Mll4 complexes Utx (Kdm6a), but not Rbbp5 - an obligatory subunit of all KMT2 (MLL) complexes (Jang et al. 2019).
While KMT2C/KMT2D-mediated H3K4 methylation of the nucleosomes at regulatory elements of PPARG target genes ACSL1, ACSS3, ADIPOQ, AGPAT2, ANGPTL4, DGAT2, ELOVL5, GPAM, LIPE, LPIN1, LPL, MGLL, PDK4, PEX11A, PLIN1, PLIN2, PLIN4, PNPLA2, SCD5, THRSP has not been reported, the expression of these genes, as well as the genes for which more direct evidence was available (CD36, CEBPA, CIDEC, FABP4, PPARG, and SCD), is severely reduced in differentiating mouse brown preadipocytes expressing histone H3.3 K4M mutant or Kmt2c and Kmt2d with deleted SET domains (Jang et al. 2019: RNA seq, supplementary information).
5 SAM + Activated PPARG:RXRA:adipogenesis genes:Nucleosomes:MLL4,(MLL3)-ASCOM → 5 SAH + Activated PPARG:RXRA:adipogenesis genes:H3K4me1-Nucleosomes:MLL4,(MLL3)-ASCOM (active chromatin state)
Compartment: nucleoplasm
Catalyst: Activated PPARG:RXRA:adipogenesis genes:Nucleosomes:MLL4,(MLL3)-ASCOM, histone H3K4 methyltransferase activity (active unit: KMT2D, KMT2C)
Where:
  SAM = S-adenosyl-L-methionine zwitterion
  Activated PPARG:RXRA:adipogenesis genes:Nucleosomes:MLL4,(MLL3)-ASCOM = any of Activated PPARG:RXRA:MLL4,(MLL3)-ASCOM:ACSL1 gene:nucleosomes, Activated p-Y78,Y102-PPARG2:RXRA:ACSS3 gene:nucleosomes:MLL4-ASCOM,(MLL3-ASCOM), Activated PPARG:RXRA:MLL4,(MLL3)-ASCOM:ADIPOQ gene:nucleosomes, Activated PPARG:RXRA:MLL4,(MLL3)-ASCOM:AGPAT2 gene:nucleosomes, Activated PPARG:RXRA:MLL4,(MLL3)-ASCOM:ANGPTL4 gene:nucleosomes, Activated PPARG:RXRA:MLL4,(MLL3)-ASCOM:CD36 gene:nucleosomes, Activated PPARG:RXRA:MLL4,(MLL3)-ASCOM:CEBPA gene:nucleosomes, Activated PPARG:RXRA:MLL4,(MLL3)-ASCOM:CIDEC gene:nucleosomes, Activated PPARG:RXRA:MLL4,(MLL3)-ASCOM:DGAT2 gene:nucleosomes, Activated p-Y78,Y102-PPARG2:RXRA:ELOVL5 gene:nucleosomes:MLL4-ASCOM,(MLL3-ASCOM), Activated PPARG:RXRA:MLL4,(MLL3)-ASCOM:FABP4 gene:nucleosomes, Activated p-Y78,Y102-PPARG2:RXRA:GPAM gene:nucleosomes:MLL4-ASCOM,(MLL3-ASCOM), Activated PPARG:RXRA:MLL4,(MLL3)-ASCOM:LIPE gene:nucleosomes, Activated PPARG:RXRA:MLL4,(MLL3)-ASCOM:LPIN1 gene:nucleosomes, Activated PPARG:RXRA:MLL4,(MLL3)-ASCOM:LPL gene:nucleosomes, Activated PPARG:RXRA:MLL4,(MLL3)-ASCOM:MGLL gene:nucleosomes, Activated PPARG:RXRA:MLL4,(MLL3)-ASCOM:PDK4 gene:nucleosomes, Activated PPARG:RXRA:MLL4,(MLL3)-ASCOM:PEX11A gene:nucleosomes, Activated PPARG:RXRA:MLL4,(MLL3)-ASCOM:PLIN1 gene:nucleosomes, Activated PPARG:RXRA:MLL4,(MLL3)-ASCOM:PLIN2 gene:nucleosomes, Activated PPARG:RXRA:MLL4,(MLL3)-ASCOM:PLIN4 gene:nucleosomes, Activated PPARG:RXRA:MLL4,(MLL3)-ASCOM:PNPLA2 gene:nucleosomes, Activated PPARG:RXRA:MLL4,(MLL3)-ASCOM:PPARG gene:nucleosomes, Activated PPARG:RXRA:MLL4,(MLL3)-ASCOM:SCD gene:nucleosomes, Activated p-Y78,Y102-PPARG2:RXRA:SCD5 gene:nucleosomes:MLL4-ASCOM,(MLL3-ASCOM), Activated p-Y78,Y102-PPARG2:RXRA:THRSP gene:nucleosomes:MLL4-ASCOM,(MLL3-ASCOM)
  Activated PPARG:RXRA:MLL4,(MLL3)-ASCOM:ACSL1 gene:nucleosomes = complex of PPARG:RXRA, PPARG natural ligands, MLL4-ASCOM,(MLL3-ASCOM), TRAP coactivator complex, ACSL1 gene:Nucleosome, RXRA natural ligands, PPARGC1A, PPARGC1B, CBP/p300, (NCOA1, NCOA2, NCOA3)
  PPARG:RXRA = any of PPARG1:RXRA Heterodimer, PPARG2:RXRA Heterodimer, p-Y78,Y102-PPARG2:RXRA Heterodimer
  PPARG1:RXRA Heterodimer = complex of PPARG1, RXRA
  PPARG2:RXRA Heterodimer = complex of PPARG2, RXRA
  p-Y78,Y102-PPARG2:RXRA Heterodimer = complex of p-Y78,Y102-PPARG2, RXRA
  p-Y78,Y102-PPARG2: with O4'-phospho-L-tyrosine at 78, O4'-phospho-L-tyrosine at 102
  PPARG natural ligands = any of 15d-PGJ2, 13S-HODE, 9S-HODE
  15d-PGJ2 = 15-deoxy-Delta(12,14)-prostaglandin J2(1-)
  MLL4-ASCOM,(MLL3-ASCOM) = any of MLL4-ASCOM, MLL3-ASCOM
  MLL4-ASCOM = complex of KDM6A, MLL4 complex, PAXIP1:PAGR1, NCOA6
  MLL4 complex = complex of KMT2D, WRAD complex
  WRAD complex = complex of ASH2L, RBBP5, DPY30, WDR5
  PAXIP1:PAGR1 = complex of PAGR1, PAXIP1
  MLL3-ASCOM = complex of KDM6A, PAXIP1:PAGR1, MLL3 complex, NCOA6
  MLL3 complex = complex of KMT2C, WRAD complex
  TRAP coactivator complex = complex of MED13, MED6, MED31, CCNC, MED20, MED30, MED16, CDK8, MED23, MED1, MED12, MED7, MED17, MED4, MED10, MED27, MED24, MED14
  ACSL1 gene:Nucleosome = complex of Nucleosome (Deacetylated), ACSL1 gene
  Nucleosome (Deacetylated) = complex of 2 HIST1H4 (H4C1), 2 Histone H2B, 2 Histone H2A, 2 Histone H3
  Histone H2B = any of HIST1H2BK, HIST3H2BB, HIST1H2BA (H2BC1), HIST1H2BC (H2BC4), HIST1H2BD (H2BC5), HIST1H2BL, HIST1H2BN, HIST1H2BM, HIST1H2BB (H2BC3), HIST1H2BH (H2BC9), HIST1H2BO, HIST2H2BE, HIST1H2BJ, H2BFS (H2BC12L)
  Histone H2A = any of Histone H2A-Bbd (H2AB1), HIST1H2AB (H2AC4), HIST1H2AJ, HIST1H2AD (H2AC7), HIST1H2AC (H2AC6), HIST2H2AA3, HIST2H2AC, H2AFJ (H2AJ), H2AFV (H2AZ2), H2AFX (H2AX)
  Histone H3 = any of HIST1H3A (H3C1), HIST2H3A (H3C15), H3F3A (H3-3A)
  RXRA natural ligands = any of 9cRA, DHA, Phytanate
  9cRA = 9-cis-retinoic acid
  DHA = (4Z,7Z,10Z,13Z,16Z,19Z)-docosahexaenoate
  PPARGC1A, PPARGC1B = any of PPARGC1A, PPARGC1B
  CBP/p300 = any of CREBBP, EP300
  (NCOA1, NCOA2, NCOA3) = any of NCOA1, NCOA2, NCOA3
  Activated p-Y78,Y102-PPARG2:RXRA:ACSS3 gene:nucleosomes:MLL4-ASCOM,(MLL3-ASCOM) = complex of PPARG natural ligands, MLL4-ASCOM,(MLL3-ASCOM), TRAP coactivator complex, p-Y78,Y102-PPARG2:RXRA:ACSS3 gene:nucleosomes, RXRA natural ligands, PPARGC1A, PPARGC1B, CBP/p300, (NCOA1, NCOA2, NCOA3)
  p-Y78,Y102-PPARG2:RXRA:ACSS3 gene:nucleosomes = complex of p-Y78,Y102-PPARG2:RXRA Heterodimer, ACSS3 gene:nucleosome
  ACSS3 gene:nucleosome = complex of Nucleosome (Deacetylated), ACSS3 gene
  Activated PPARG:RXRA:MLL4,(MLL3)-ASCOM:ADIPOQ gene:nucleosomes = complex of PPARG:RXRA, PPARG natural ligands, MLL4-ASCOM,(MLL3-ASCOM), TRAP coactivator complex, ADIPOQ gene:Nucleosome, RXRA natural ligands, PPARGC1A, PPARGC1B, CBP/p300, (NCOA1, NCOA2, NCOA3)
  ADIPOQ gene:Nucleosome = complex of Nucleosome (Deacetylated), ADIPOQ gene
  Activated PPARG:RXRA:MLL4,(MLL3)-ASCOM:AGPAT2 gene:nucleosomes = complex of PPARG:RXRA, PPARG natural ligands, MLL4-ASCOM,(MLL3-ASCOM), TRAP coactivator complex, AGPAT2 gene:nucleosome, RXRA natural ligands, PPARGC1A, PPARGC1B, CBP/p300, (NCOA1, NCOA2, NCOA3)
  AGPAT2 gene:nucleosome = complex of Nucleosome (Deacetylated), AGPAT2 gene
  Activated PPARG:RXRA:MLL4,(MLL3)-ASCOM:ANGPTL4 gene:nucleosomes = complex of PPARG:RXRA, PPARG natural ligands, MLL4-ASCOM,(MLL3-ASCOM), TRAP coactivator complex, ANGPTL4 gene:Nucleosome, RXRA natural ligands, PPARGC1A, PPARGC1B, CBP/p300, (NCOA1, NCOA2, NCOA3)
  ANGPTL4 gene:Nucleosome = complex of Nucleosome (Deacetylated), ANGPTL4 gene
  Activated PPARG:RXRA:MLL4,(MLL3)-ASCOM:CD36 gene:nucleosomes = complex of PPARG:RXRA, PPARG natural ligands, MLL4-ASCOM,(MLL3-ASCOM), TRAP coactivator complex, RXRA natural ligands, PPARGC1A, PPARGC1B, CD36 gene:Nucleosomes, CBP/p300, (NCOA1, NCOA2, NCOA3)
  CD36 gene:Nucleosomes = complex of Nucleosome (Deacetylated), CD36 gene
  Activated PPARG:RXRA:MLL4,(MLL3)-ASCOM:CEBPA gene:nucleosomes = complex of PPARG:RXRA, PPARG natural ligands, MLL4-ASCOM,(MLL3-ASCOM), TRAP coactivator complex, CEBPA gene:Nucleosome, RXRA natural ligands, PPARGC1A, PPARGC1B, CBP/p300, (NCOA1, NCOA2, NCOA3)
  CEBPA gene:Nucleosome = complex of Nucleosome (Deacetylated), CEBPA gene
  Activated PPARG:RXRA:MLL4,(MLL3)-ASCOM:CIDEC gene:nucleosomes = complex of PPARG:RXRA, PPARG natural ligands, MLL4-ASCOM,(MLL3-ASCOM), TRAP coactivator complex, RXRA natural ligands, PPARGC1A, PPARGC1B, CIDEC gene:nucleosome, CBP/p300, (NCOA1, NCOA2, NCOA3)
  CIDEC gene:nucleosome = complex of Nucleosome (Deacetylated), CIDEC gene
  Activated PPARG:RXRA:MLL4,(MLL3)-ASCOM:DGAT2 gene:nucleosomes = complex of PPARG:RXRA, PPARG natural ligands, MLL4-ASCOM,(MLL3-ASCOM), TRAP coactivator complex, RXRA natural ligands, PPARGC1A, PPARGC1B, DGAT2 gene:Nucleosome, CBP/p300, (NCOA1, NCOA2, NCOA3)
  DGAT2 gene:Nucleosome = complex of Nucleosome (Deacetylated), DGAT2 gene
  Activated p-Y78,Y102-PPARG2:RXRA:ELOVL5 gene:nucleosomes:MLL4-ASCOM,(MLL3-ASCOM) = complex of PPARG natural ligands, MLL4-ASCOM,(MLL3-ASCOM), TRAP coactivator complex, RXRA natural ligands, PPARGC1A, PPARGC1B, p-Y78,Y102-PPARG2:RXRA:ELOVL5 gene:nucleosomes, CBP/p300, (NCOA1, NCOA2, NCOA3)
  p-Y78,Y102-PPARG2:RXRA:ELOVL5 gene:nucleosomes = complex of p-Y78,Y102-PPARG2:RXRA Heterodimer, ELOVL5 gene:nucleosome
  ELOVL5 gene:nucleosome = complex of Nucleosome (Deacetylated), ELOVL5 gene
  Activated PPARG:RXRA:MLL4,(MLL3)-ASCOM:FABP4 gene:nucleosomes = complex of PPARG:RXRA, PPARG natural ligands, MLL4-ASCOM,(MLL3-ASCOM), TRAP coactivator complex, RXRA natural ligands, PPARGC1A, PPARGC1B, FABP4 gene:Nucleosomes, CBP/p300, (NCOA1, NCOA2, NCOA3)
  FABP4 gene:Nucleosomes = complex of Nucleosome (Deacetylated), aP2 gene (FABP4)
  Activated p-Y78,Y102-PPARG2:RXRA:GPAM gene:nucleosomes:MLL4-ASCOM,(MLL3-ASCOM) = complex of p-Y78,Y102-PPARG2:RXRA:GPAM gene:nucleosomes, PPARG natural ligands, MLL4-ASCOM,(MLL3-ASCOM), TRAP coactivator complex, RXRA natural ligands, PPARGC1A, PPARGC1B, CBP/p300, (NCOA1, NCOA2, NCOA3)
  p-Y78,Y102-PPARG2:RXRA:GPAM gene:nucleosomes = complex of p-Y78,Y102-PPARG2:RXRA Heterodimer, GPAM gene:nucleosome
  GPAM gene:nucleosome = complex of Nucleosome (Deacetylated), GPAM gene
  Activated PPARG:RXRA:MLL4,(MLL3)-ASCOM:LIPE gene:nucleosomes = complex of PPARG:RXRA, PPARG natural ligands, MLL4-ASCOM,(MLL3-ASCOM), TRAP coactivator complex, RXRA natural ligands, PPARGC1A, PPARGC1B, LIPE gene:Nucleosome, CBP/p300, (NCOA1, NCOA2, NCOA3)
  LIPE gene:Nucleosome = complex of Nucleosome (Deacetylated), LIPE gene
  Activated PPARG:RXRA:MLL4,(MLL3)-ASCOM:LPIN1 gene:nucleosomes = complex of PPARG:RXRA, PPARG natural ligands, MLL4-ASCOM,(MLL3-ASCOM), TRAP coactivator complex, RXRA natural ligands, PPARGC1A, PPARGC1B, LPIN1 gene:Nucleosome, CBP/p300, (NCOA1, NCOA2, NCOA3)
  LPIN1 gene:Nucleosome = complex of Nucleosome (Deacetylated), LPIN1 gene
  Activated PPARG:RXRA:MLL4,(MLL3)-ASCOM:LPL gene:nucleosomes = complex of PPARG:RXRA, PPARG natural ligands, MLL4-ASCOM,(MLL3-ASCOM), TRAP coactivator complex, LPL gene:Nucleosome, RXRA natural ligands, PPARGC1A, PPARGC1B, CBP/p300, (NCOA1, NCOA2, NCOA3)
  LPL gene:Nucleosome = complex of Nucleosome (Deacetylated), LPL gene
  Activated PPARG:RXRA:MLL4,(MLL3)-ASCOM:MGLL gene:nucleosomes = complex of PPARG:RXRA, PPARG natural ligands, MLL4-ASCOM,(MLL3-ASCOM), TRAP coactivator complex, MGLL gene:Nucleosome, RXRA natural ligands, PPARGC1A, PPARGC1B, CBP/p300, (NCOA1, NCOA2, NCOA3)
  MGLL gene:Nucleosome = complex of Nucleosome (Deacetylated), MGLL gene
  Activated PPARG:RXRA:MLL4,(MLL3)-ASCOM:PDK4 gene:nucleosomes = complex of PPARG:RXRA, PPARG natural ligands, MLL4-ASCOM,(MLL3-ASCOM), TRAP coactivator complex, PDK4 gene:Nucleosome, RXRA natural ligands, PPARGC1A, PPARGC1B, CBP/p300, (NCOA1, NCOA2, NCOA3)
  PDK4 gene:Nucleosome = complex of Nucleosome (Deacetylated), PDK4 gene
  Activated PPARG:RXRA:MLL4,(MLL3)-ASCOM:PEX11A gene:nucleosomes = complex of PPARG:RXRA, PPARG natural ligands, MLL4-ASCOM,(MLL3-ASCOM), TRAP coactivator complex, PEX11A gene:Nucleosome, RXRA natural ligands, PPARGC1A, PPARGC1B, CBP/p300, (NCOA1, NCOA2, NCOA3)
  PEX11A gene:Nucleosome = complex of Nucleosome (Deacetylated), PEX11A gene
  Activated PPARG:RXRA:MLL4,(MLL3)-ASCOM:PLIN1 gene:nucleosomes = complex of PPARG:RXRA, PPARG natural ligands, MLL4-ASCOM,(MLL3-ASCOM), TRAP coactivator complex, RXRA natural ligands, PPARGC1A, PPARGC1B, PLIN1 gene:Nucleosome, CBP/p300, (NCOA1, NCOA2, NCOA3)
  PLIN1 gene:Nucleosome = complex of Nucleosome (Deacetylated), PLIN1 gene
  Activated PPARG:RXRA:MLL4,(MLL3)-ASCOM:PLIN2 gene:nucleosomes = complex of PPARG:RXRA, PPARG natural ligands, MLL4-ASCOM,(MLL3-ASCOM), TRAP coactivator complex, RXRA natural ligands, PPARGC1A, PPARGC1B, PLIN2 gene:nucleosome, CBP/p300, (NCOA1, NCOA2, NCOA3)
  PLIN2 gene:nucleosome = complex of PLIN2 gene, Nucleosome (Deacetylated)
  Activated PPARG:RXRA:MLL4,(MLL3)-ASCOM:PLIN4 gene:nucleosomes = complex of PLIN4 gene:Nucleosome, PPARG:RXRA, PPARG natural ligands, MLL4-ASCOM,(MLL3-ASCOM), TRAP coactivator complex, RXRA natural ligands, PPARGC1A, PPARGC1B, CBP/p300, (NCOA1, NCOA2, NCOA3)
  PLIN4 gene:Nucleosome = complex of Nucleosome (Deacetylated), PLIN4 gene
  Activated PPARG:RXRA:MLL4,(MLL3)-ASCOM:PNPLA2 gene:nucleosomes = complex of PPARG:RXRA, PPARG natural ligands, MLL4-ASCOM,(MLL3-ASCOM), TRAP coactivator complex, PNPLA2 gene:Nucleosome, RXRA natural ligands, PPARGC1A, PPARGC1B, CBP/p300, (NCOA1, NCOA2, NCOA3)
  PNPLA2 gene:Nucleosome = complex of Nucleosome (Deacetylated), PNPLA2 gene
  Activated PPARG:RXRA:MLL4,(MLL3)-ASCOM:PPARG gene:nucleosomes = complex of PPARG:RXRA, PPARG natural ligands, MLL4-ASCOM,(MLL3-ASCOM), TRAP coactivator complex, PPARG gene:Nucleosomes, RXRA natural ligands, PPARGC1A, PPARGC1B, CBP/p300, (NCOA1, NCOA2, NCOA3)
  PPARG gene:Nucleosomes = complex of Nucleosome (Deacetylated), PPARG gene
  Activated PPARG:RXRA:MLL4,(MLL3)-ASCOM:SCD gene:nucleosomes = complex of PPARG:RXRA, PPARG natural ligands, MLL4-ASCOM,(MLL3-ASCOM), TRAP coactivator complex, RXRA natural ligands, PPARGC1A, PPARGC1B, SCD gene:Nucleosome, CBP/p300, (NCOA1, NCOA2, NCOA3)
  SCD gene:Nucleosome = complex of Nucleosome (Deacetylated), SCD gene
  Activated p-Y78,Y102-PPARG2:RXRA:SCD5 gene:nucleosomes:MLL4-ASCOM,(MLL3-ASCOM) = complex of PPARG natural ligands, MLL4-ASCOM,(MLL3-ASCOM), TRAP coactivator complex, RXRA natural ligands, PPARGC1A, PPARGC1B, p-Y78,Y102-PPARG2:RXRA:SCD5 gene:nucleosomes, CBP/p300, (NCOA1, NCOA2, NCOA3)
  p-Y78,Y102-PPARG2:RXRA:SCD5 gene:nucleosomes = complex of p-Y78,Y102-PPARG2:RXRA Heterodimer, SCD5 gene:nucleosome
  SCD5 gene:nucleosome = complex of Nucleosome (Deacetylated), SCD5 gene
  Activated p-Y78,Y102-PPARG2:RXRA:THRSP gene:nucleosomes:MLL4-ASCOM,(MLL3-ASCOM) = complex of PPARG natural ligands, MLL4-ASCOM,(MLL3-ASCOM), TRAP coactivator complex, RXRA natural ligands, PPARGC1A, PPARGC1B, p-Y78,Y102-PPARG2:RXRA:THRSP gene:nucleosomes, CBP/p300, (NCOA1, NCOA2, NCOA3)
  p-Y78,Y102-PPARG2:RXRA:THRSP gene:nucleosomes = complex of p-Y78,Y102-PPARG2:RXRA Heterodimer, THRSP gene:nucleosome
  THRSP gene:nucleosome = complex of Nucleosome (Deacetylated), THRSP gene
  SAH = S-adenosyl-L-homocysteine zwitterion
  Activated PPARG:RXRA:adipogenesis genes:H3K4me1-Nucleosomes:MLL4,(MLL3)-ASCOM (active chromatin state) = any of Activated PPARG:RXRA:ACSL1 gene:H3K4me1-Nucleosomes:MLL4,(MLL3)-ASCOM, Activated p-Y78,Y102-PPARG2:RXRA:ACSS3 gene:H3K4me1-nucleosomes:MLL4-ASCOM,(MLL3-ASCOM), Activated PPARG:RXRA:ADIPOQ gene:H3K4me1-Nucleosomes:MLL4,(MLL3)-ASCOM, Activated PPARG:RXRA:AGPAT2 gene:H3K4me1-Nucleosomes:MLL4,(MLL3)-ASCOM, Activated PPARG:RXRA:ANGPTL4 gene:H3K4me1-Nucleosomes:MLL4,(MLL3)-ASCOM, Activated PPARG:RXRA:CD36 gene:H3K4me1-Nucleosomes:MLL4,(MLL3)-ASCOM, Activated PPARG:RXRA:CEBPA gene:H3K4me1-Nucleosomes:MLL4,(MLL3)-ASCOM, Activated PPARG:RXRA:CIDEC gene:H3K4me1-Nucleosomes:MLL4,(MLL3)-ASCOM, Activated PPARG:RXRA:DGAT2 gene:H3K4me1-Nucleosomes:MLL4,(MLL3)-ASCOM, Activated p-Y78,Y102-PPARG2:RXRA:ELOVL5 gene:H3K4me1-nucleosomes:MLL4-ASCOM,(MLL3-ASCOM), Activated PPARG:RXRA:FABP4 gene:H3K4me1-Nucleosomes:MLL4,(MLL3)-ASCOM, Activated p-Y78,Y102-PPARG2:RXRA:GPAM gene:H3K4me1-nucleosomes:MLL4-ASCOM,(MLL3-ASCOM), Activated PPARG:RXRA:LIPE gene:H3K4me1-Nucleosomes:MLL4,(MLL3)-ASCOM, Activated PPARG:RXRA:LPIN1 gene:H3K4me1-Nucleosomes:MLL4,(MLL3)-ASCOM, Activated PPARG:RXRA:LPL gene:H3K4me1-Nucleosomes:MLL4,(MLL3)-ASCOM, Activated PPARG:RXRA:MGLL gene:H3K4me1-Nucleosomes:MLL4,(MLL3)-ASCOM, Activated PPARG:RXRA:PDK4 gene:H3K4me1-Nucleosomes:MLL4,(MLL3)-ASCOM, Activated PPARG:RXRA:PEX11A gene:H3K4me1-Nucleosomes:MLL4,(MLL3)-ASCOM, Activated PPARG:RXRA:PLIN1 gene:H3K4me1-Nucleosomes:MLL4,(MLL3)-ASCOM, Activated PPARG:RXRA:PLIN2 gene:H3K4me1-Nucleosomes:MLL4,(MLL3)-ASCOM, Activated PPARG:RXRA:PLIN4 gene:H3K4me1-Nucleosomes:MLL4,(MLL3)-ASCOM, Activated PPARG:RXRA:PNPLA2 gene:H3K4me1-Nucleosomes:MLL4,(MLL3)-ASCOM, Activated PPARG:RXRA:PPARG gene:H3K4me1-Nucleosomes:MLL4,(MLL3)-ASCOM, Activated PPARG:RXRA:SCD gene:H3K4me1-Nucleosomes:MLL4,(MLL3)-ASCOM, Activated p-Y78,Y102-PPARG2:RXRA:SCD5 gene:H3K4me1-nucleosomes:MLL4-ASCOM,(MLL3-ASCOM), Activated p-Y78,Y102-PPARG2:RXRA:THRSP gene:H3K4me1-nucleosomes:MLL4-ASCOM,(MLL3-ASCOM)
  Activated PPARG:RXRA:ACSL1 gene:H3K4me1-Nucleosomes:MLL4,(MLL3)-ASCOM = complex of ACSL1 gene:H3K4me1-nucleosomes, PPARG natural ligands, PPARG:RXRA, MLL4-ASCOM,(MLL3-ASCOM), TRAP coactivator complex, RXRA natural ligands, PPARGC1A, PPARGC1B, CBP/p300, (NCOA1, NCOA2, NCOA3)
  ACSL1 gene:H3K4me1-nucleosomes = complex of Nucleosome with H3K4me1, ACSL1 gene
  Nucleosome with H3K4me1 = complex of 2 HIST1H4 (H4C1), 2 Histone H2B, 2 Histone H3K4Me1, 2 Histone H2A
  Histone H3K4Me1 = any of Me1K5-H3C1, Me1K5-HIST2H3A (H3C15), Me1K5-H3-3A
  Me1K5-H3C1: with N6-methyl-L-lysine at 5
  Me1K5-HIST2H3A (H3C15): with N6-methyl-L-lysine at 5
  Me1K5-H3-3A: with N6-methyl-L-lysine at 5
  Activated p-Y78,Y102-PPARG2:RXRA:ACSS3 gene:H3K4me1-nucleosomes:MLL4-ASCOM,(MLL3-ASCOM) = complex of PPARG natural ligands, MLL4-ASCOM,(MLL3-ASCOM), TRAP coactivator complex, p-Y78,Y102-PPARG2:RXRA:ACSS3 gene:H3K4me1-nucleosomes, RXRA natural ligands, PPARGC1A, PPARGC1B, CBP/p300, (NCOA1, NCOA2, NCOA3)
  p-Y78,Y102-PPARG2:RXRA:ACSS3 gene:H3K4me1-nucleosomes = complex of p-Y78,Y102-PPARG2:RXRA Heterodimer, ACSS3 gene:H3K4me1-nucleosome
  ACSS3 gene:H3K4me1-nucleosome = complex of ACSS3 gene, Nucleosome with H3K4me1
  Activated PPARG:RXRA:ADIPOQ gene:H3K4me1-Nucleosomes:MLL4,(MLL3)-ASCOM = complex of ADIPOQ gene:H3K4me1-nucleosomes, PPARG natural ligands, PPARG:RXRA, MLL4-ASCOM,(MLL3-ASCOM), TRAP coactivator complex, RXRA natural ligands, PPARGC1A, PPARGC1B, CBP/p300, (NCOA1, NCOA2, NCOA3)
  ADIPOQ gene:H3K4me1-nucleosomes = complex of Nucleosome with H3K4me1, ADIPOQ gene
  Activated PPARG:RXRA:AGPAT2 gene:H3K4me1-Nucleosomes:MLL4,(MLL3)-ASCOM = complex of AGPAT2 gene:H3K4me1-nucleosome, PPARG natural ligands, PPARG:RXRA, MLL4-ASCOM,(MLL3-ASCOM), TRAP coactivator complex, RXRA natural ligands, PPARGC1A, PPARGC1B, CBP/p300, (NCOA1, NCOA2, NCOA3)
  AGPAT2 gene:H3K4me1-nucleosome = complex of Nucleosome with H3K4me1, AGPAT2 gene
  Activated PPARG:RXRA:ANGPTL4 gene:H3K4me1-Nucleosomes:MLL4,(MLL3)-ASCOM = complex of ANGPTL4 gene:H3K4me1-nucleosomes, PPARG natural ligands, PPARG:RXRA, MLL4-ASCOM,(MLL3-ASCOM), TRAP coactivator complex, RXRA natural ligands, PPARGC1A, PPARGC1B, CBP/p300, (NCOA1, NCOA2, NCOA3)
  ANGPTL4 gene:H3K4me1-nucleosomes = complex of ANGPTL4 gene, Nucleosome with H3K4me1
  Activated PPARG:RXRA:CD36 gene:H3K4me1-Nucleosomes:MLL4,(MLL3)-ASCOM = complex of PPARG natural ligands, PPARG:RXRA, CD36 gene:H3K4me1-Nucleosomes, MLL4-ASCOM,(MLL3-ASCOM), TRAP coactivator complex, RXRA natural ligands, PPARGC1A, PPARGC1B, CBP/p300, (NCOA1, NCOA2, NCOA3)
  CD36 gene:H3K4me1-Nucleosomes = complex of CD36 gene, Nucleosome with H3K4me1
  Activated PPARG:RXRA:CEBPA gene:H3K4me1-Nucleosomes:MLL4,(MLL3)-ASCOM = complex of PPARG natural ligands, PPARG:RXRA, MLL4-ASCOM,(MLL3-ASCOM), TRAP coactivator complex, RXRA natural ligands, PPARGC1A, PPARGC1B, CEBPA gene:H3K4me1-nucleosomes, CBP/p300, (NCOA1, NCOA2, NCOA3)
  CEBPA gene:H3K4me1-nucleosomes = complex of Nucleosome with H3K4me1, CEBPA gene
  Activated PPARG:RXRA:CIDEC gene:H3K4me1-Nucleosomes:MLL4,(MLL3)-ASCOM = complex of PPARG natural ligands, PPARG:RXRA, MLL4-ASCOM,(MLL3-ASCOM), TRAP coactivator complex, RXRA natural ligands, PPARGC1A, PPARGC1B, CIDEC gene:H3K4me1-nucleosome, CBP/p300, (NCOA1, NCOA2, NCOA3)
  CIDEC gene:H3K4me1-nucleosome = complex of Nucleosome with H3K4me1, CIDEC gene
  Activated PPARG:RXRA:DGAT2 gene:H3K4me1-Nucleosomes:MLL4,(MLL3)-ASCOM = complex of PPARG natural ligands, PPARG:RXRA, MLL4-ASCOM,(MLL3-ASCOM), TRAP coactivator complex, RXRA natural ligands, PPARGC1A, PPARGC1B, DGAT2 gene:H3K4me1-nucleosomes, CBP/p300, (NCOA1, NCOA2, NCOA3)
  DGAT2 gene:H3K4me1-nucleosomes = complex of DGAT2 gene, Nucleosome with H3K4me1
  Activated p-Y78,Y102-PPARG2:RXRA:ELOVL5 gene:H3K4me1-nucleosomes:MLL4-ASCOM,(MLL3-ASCOM) = complex of PPARG natural ligands, MLL4-ASCOM,(MLL3-ASCOM), TRAP coactivator complex, RXRA natural ligands, PPARGC1A, PPARGC1B, p-Y78,Y102-PPARG2:RXRA:ELOVL5 gene:H3K4me1-nucleosomes, CBP/p300, (NCOA1, NCOA2, NCOA3)
  p-Y78,Y102-PPARG2:RXRA:ELOVL5 gene:H3K4me1-nucleosomes = complex of p-Y78,Y102-PPARG2:RXRA Heterodimer, ELOVL5 gene:H3K4me1-nucleosome
  ELOVL5 gene:H3K4me1-nucleosome = complex of Nucleosome with H3K4me1, ELOVL5 gene
  Activated PPARG:RXRA:FABP4 gene:H3K4me1-Nucleosomes:MLL4,(MLL3)-ASCOM = complex of PPARG natural ligands, PPARG:RXRA, MLL4-ASCOM,(MLL3-ASCOM), TRAP coactivator complex, RXRA natural ligands, PPARGC1A, PPARGC1B, FABP4 gene:H3K4me1-nucleosomes, CBP/p300, (NCOA1, NCOA2, NCOA3)
  FABP4 gene:H3K4me1-nucleosomes = complex of aP2 gene (FABP4), Nucleosome with H3K4me1
  Activated p-Y78,Y102-PPARG2:RXRA:GPAM gene:H3K4me1-nucleosomes:MLL4-ASCOM,(MLL3-ASCOM) = complex of PPARG natural ligands, p-Y78,Y102-PPARG2:RXRA:GPAM gene:H3K4me1-nucleosomes, MLL4-ASCOM,(MLL3-ASCOM), TRAP coactivator complex, RXRA natural ligands, PPARGC1A, PPARGC1B, CBP/p300, (NCOA1, NCOA2, NCOA3)
  p-Y78,Y102-PPARG2:RXRA:GPAM gene:H3K4me1-nucleosomes = complex of p-Y78,Y102-PPARG2:RXRA Heterodimer, GPAM gene:H3K4me1-nucleosome
  GPAM gene:H3K4me1-nucleosome = complex of GPAM gene, Nucleosome with H3K4me1
  Activated PPARG:RXRA:LIPE gene:H3K4me1-Nucleosomes:MLL4,(MLL3)-ASCOM = complex of PPARG natural ligands, PPARG:RXRA, MLL4-ASCOM,(MLL3-ASCOM), TRAP coactivator complex, LIPE gene:H3K4me1-nucleosomes, RXRA natural ligands, PPARGC1A, PPARGC1B, CBP/p300, (NCOA1, NCOA2, NCOA3)
  LIPE gene:H3K4me1-nucleosomes = complex of LIPE gene, Nucleosome with H3K4me1
  Activated PPARG:RXRA:LPIN1 gene:H3K4me1-Nucleosomes:MLL4,(MLL3)-ASCOM = complex of PPARG natural ligands, PPARG:RXRA, LPIN1 gene:H3K4me1-nucleosomes, MLL4-ASCOM,(MLL3-ASCOM), TRAP coactivator complex, RXRA natural ligands, PPARGC1A, PPARGC1B, CBP/p300, (NCOA1, NCOA2, NCOA3)
  LPIN1 gene:H3K4me1-nucleosomes = complex of LPIN1 gene, Nucleosome with H3K4me1
  Activated PPARG:RXRA:LPL gene:H3K4me1-Nucleosomes:MLL4,(MLL3)-ASCOM = complex of PPARG natural ligands, PPARG:RXRA, MLL4-ASCOM,(MLL3-ASCOM), TRAP coactivator complex, LPL gene:H3K4me1-nucleosomes, RXRA natural ligands, PPARGC1A, PPARGC1B, CBP/p300, (NCOA1, NCOA2, NCOA3)
  LPL gene:H3K4me1-nucleosomes = complex of Nucleosome with H3K4me1, LPL gene
  Activated PPARG:RXRA:MGLL gene:H3K4me1-Nucleosomes:MLL4,(MLL3)-ASCOM = complex of PPARG natural ligands, PPARG:RXRA, MLL4-ASCOM,(MLL3-ASCOM), MGLL gene:H3K4me1-nucleosomes, TRAP coactivator complex, RXRA natural ligands, PPARGC1A, PPARGC1B, CBP/p300, (NCOA1, NCOA2, NCOA3)
  MGLL gene:H3K4me1-nucleosomes = complex of MGLL gene, Nucleosome with H3K4me1
  Activated PPARG:RXRA:PDK4 gene:H3K4me1-Nucleosomes:MLL4,(MLL3)-ASCOM = complex of PPARG natural ligands, PPARG:RXRA, MLL4-ASCOM,(MLL3-ASCOM), TRAP coactivator complex, PDK4 gene:H3K4me1-nucleosomes, RXRA natural ligands, PPARGC1A, PPARGC1B, CBP/p300, (NCOA1, NCOA2, NCOA3)
  PDK4 gene:H3K4me1-nucleosomes = complex of Nucleosome with H3K4me1, PDK4 gene
  Activated PPARG:RXRA:PEX11A gene:H3K4me1-Nucleosomes:MLL4,(MLL3)-ASCOM = complex of PEX11A gene:H3K4me1-nucleosomes, PPARG natural ligands, PPARG:RXRA, MLL4-ASCOM,(MLL3-ASCOM), TRAP coactivator complex, RXRA natural ligands, PPARGC1A, PPARGC1B, CBP/p300, (NCOA1, NCOA2, NCOA3)
  PEX11A gene:H3K4me1-nucleosomes = complex of Nucleosome with H3K4me1, PEX11A gene
  Activated PPARG:RXRA:PLIN1 gene:H3K4me1-Nucleosomes:MLL4,(MLL3)-ASCOM = complex of PPARG natural ligands, PPARG:RXRA, PLIN1 gene:H3K4me1-nucleosomes, MLL4-ASCOM,(MLL3-ASCOM), TRAP coactivator complex, RXRA natural ligands, PPARGC1A, PPARGC1B, CBP/p300, (NCOA1, NCOA2, NCOA3)
  PLIN1 gene:H3K4me1-nucleosomes = complex of PLIN1 gene, Nucleosome with H3K4me1
  Activated PPARG:RXRA:PLIN2 gene:H3K4me1-Nucleosomes:MLL4,(MLL3)-ASCOM = complex of PPARG natural ligands, PPARG:RXRA, MLL4-ASCOM,(MLL3-ASCOM), PLIN2 gene:H3K4me1-nucleosome, TRAP coactivator complex, RXRA natural ligands, PPARGC1A, PPARGC1B, CBP/p300, (NCOA1, NCOA2, NCOA3)
  PLIN2 gene:H3K4me1-nucleosome = complex of PLIN2 gene, Nucleosome with H3K4me1
  Activated PPARG:RXRA:PLIN4 gene:H3K4me1-Nucleosomes:MLL4,(MLL3)-ASCOM = complex of PPARG natural ligands, PPARG:RXRA, MLL4-ASCOM,(MLL3-ASCOM), TRAP coactivator complex, RXRA natural ligands, PPARGC1A, PPARGC1B, PLIN4 gene:H3K4me1-nucleosomes, CBP/p300, (NCOA1, NCOA2, NCOA3)
  PLIN4 gene:H3K4me1-nucleosomes = complex of PLIN4 gene, Nucleosome with H3K4me1
  Activated PPARG:RXRA:PNPLA2 gene:H3K4me1-Nucleosomes:MLL4,(MLL3)-ASCOM = complex of PNPLA2 gene:H3K4me1-nucleosomes, PPARG natural ligands, PPARG:RXRA, MLL4-ASCOM,(MLL3-ASCOM), TRAP coactivator complex, RXRA natural ligands, PPARGC1A, PPARGC1B, CBP/p300, (NCOA1, NCOA2, NCOA3)
  PNPLA2 gene:H3K4me1-nucleosomes = complex of Nucleosome with H3K4me1, PNPLA2 gene
  Activated PPARG:RXRA:PPARG gene:H3K4me1-Nucleosomes:MLL4,(MLL3)-ASCOM = complex of PPARG natural ligands, PPARG:RXRA, MLL4-ASCOM,(MLL3-ASCOM), TRAP coactivator complex, RXRA natural ligands, PPARGC1A, PPARGC1B, PPARG gene:H3K4me1-Nucleosome, CBP/p300, (NCOA1, NCOA2, NCOA3)
  PPARG gene:H3K4me1-Nucleosome = complex of Nucleosome with H3K4me1, PPARG gene
  Activated PPARG:RXRA:SCD gene:H3K4me1-Nucleosomes:MLL4,(MLL3)-ASCOM = complex of PPARG natural ligands, PPARG:RXRA, MLL4-ASCOM,(MLL3-ASCOM), TRAP coactivator complex, SCD gene:H3K4me1-Nucleosome, RXRA natural ligands, PPARGC1A, PPARGC1B, CBP/p300, (NCOA1, NCOA2, NCOA3)
  SCD gene:H3K4me1-Nucleosome = complex of SCD gene, Nucleosome with H3K4me1
  Activated p-Y78,Y102-PPARG2:RXRA:SCD5 gene:H3K4me1-nucleosomes:MLL4-ASCOM,(MLL3-ASCOM) = complex of PPARG natural ligands, MLL4-ASCOM,(MLL3-ASCOM), TRAP coactivator complex, RXRA natural ligands, p-Y78,Y102-PPARG2:RXRA:SCD5 gene:H3K4me1-nucleosomes, PPARGC1A, PPARGC1B, CBP/p300, (NCOA1, NCOA2, NCOA3)
  p-Y78,Y102-PPARG2:RXRA:SCD5 gene:H3K4me1-nucleosomes = complex of p-Y78,Y102-PPARG2:RXRA Heterodimer, SCD5 gene:H3K4me1-nucleosome
  SCD5 gene:H3K4me1-nucleosome = complex of Nucleosome with H3K4me1, SCD5 gene
  Activated p-Y78,Y102-PPARG2:RXRA:THRSP gene:H3K4me1-nucleosomes:MLL4-ASCOM,(MLL3-ASCOM) = complex of PPARG natural ligands, p-Y78,Y102-PPARG2:RXRA:THRSP gene:H3K4me1-nucleosomes, MLL4-ASCOM,(MLL3-ASCOM), TRAP coactivator complex, RXRA natural ligands, PPARGC1A, PPARGC1B, CBP/p300, (NCOA1, NCOA2, NCOA3)
  p-Y78,Y102-PPARG2:RXRA:THRSP gene:H3K4me1-nucleosomes = complex of p-Y78,Y102-PPARG2:RXRA Heterodimer, THRSP gene:H3K4me1-nucleosome
  THRSP gene:H3K4me1-nucleosome = complex of Nucleosome with H3K4me1, THRSP gene
Evidence (PubMed): 35679710, 19583951, 19047629, 27806304, 30335158
Leads to: step 12

Step 12: PPARG2 transcription is stimulated by PPARG2:RXRA:MLL4,(MLL3)-ASCOM complex
Based on mouse studies, expression of the PPARG2 isoform of the PPARG gene, encoding Peroxisome proliferator-activated receptor gamma, a nuclear receptor transcription factor that is one of the master regulators of adipogenesis, is positively regulated in fat tissue by the PPARG:RXRA heterodimer, creating a positive feedback loop, and KMT2C (MLL3)/KMT2D (MLL4) histone methyltransferase complexes. Deletion of Paxip1 (also known as Ptip) gene, encoding one of the mandatory accessory subunits of Mll3/Mll4 complexes, in mouse embryonic fibroblasts (MEFs) leads to over 10-fold decrease of expression of Pparg gene. Pparg1 is the only Pparg isoform expressed in MEFs. Pparg expression can be rescued by ectopic expression of Paxip1 (Cho et al. 2009). Deletion of Paxip1 in mouse brown preadipocytes almost completely prevents the induction of Pparg1, Pparg2, and Cebpa, but has little effect on the induction of their upstream transcription regulator Cebpb (Cho et al. 2009). In differentiating mouse brown preadipocytes, Paxip1 promotes recruitment of RNA Pol II to promoters of Pparg1 and Pparg2 isoforms (Cho et al. 2009). The expression of Pparg2 but not Pparg1 is induced by high fat diet in mouse liver in an Mll4-dependent manner (Kim et al. 2016). The overlapping Pparg, Kmt2d, and H3K4me1 ChIP-seq peaks are found around the Pparg2 promoter region, with each peak containing a conserved PPRE (peroxisome proliferator response element) (Kim et al. 2016). In a mouse hepatocyte cell line, transactivation of expression of Scd1, Cd36, and Cidec genes by Pparg2 but not Pparg1, in response to synthetic PPARG agonist rosiglitazone, is dependent on Kmt2d (Kim et al. 2016).
In mouse brown preadipocytes expressing histone 3 mutant H3.3 K4M the expression of Pparg is severely reduced (Jang et al. 2019). Deletion of SET domains of Kmt2c and Kmt2d in mouse brown preadipocytes prevents induction of Pparg during adipogenesis (Jang et al. 2019).
PPARG gene → PPARG1,PPARG2
Compartment: nucleoplasm
Activators (+): Activated PPARG:RXRA:PPARG gene:H3K4me1-Nucleosomes:MLL4,(MLL3)-ASCOM (active unit: MLL4-ASCOM,(MLL3-ASCOM), PPARG natural ligands, PPARG:RXRA, RXRA natural ligands, (NCOA1, NCOA2, NCOA3))
Where:
  PPARG1,PPARG2 = any of PPARG1, PPARG2
Evidence (PubMed): 19583951, 27806304, 30335158

Step 13: FABP4 gene expression is stimulated by PPARG:RXRA:MLL4,(MLL3)-ASCOM complex
Expression of the FABP4 gene, encoding Fatty acid-binding protein 4, also known as aP2, is positively regulated in fat tissue by the PPARG:RXRA heterodimer and KMT2C (MLL3)/KMT2D (MLL4) histone methyltransferase complexes. Based on a mouse study, the heterodimer of PPARG and RXRA directly stimulates transcription of the FABP4 (aP2) gene by binding to an adipocyte-specific enhancer (Tontonoz et al. 1994). Expression of FABP4 is significantly down-regulated in white adipose tissue (WAT) of Kmt2c (Mll3) delta/delta mice that express H3K4 methyltransferase inactive Kmt2c mutant (Lee et al. 2008). Expression of Fabp4 is completely ablated in Ncoa6 (also known as Prip)-null cells (Qi et al. 2003). Mouse embryonic fibroblasts (MEFs) deficient for Paxip1 (Ptip), an accessory subunit of MLL3 and MLL4 complexes, do not show a defect in Pparg- and ligand-stimulated expression of endogenous Fabp4 (Cho et al. 2009).
Based on a study in MEFs in which Pparg was ectopically expressed, Pparg positively regulates Fabp4 transcription in a ligand-dependent manner (Ge et a. 2008).
Treatment of mouse white preadipocyte cell line 3T3-L1 with PPARG agonists results in increased Fabp4 mRNA levels (Allen et al. 2006, Bhalla et al. 2011).
By microarray-based gene expression analysis in primary human white adipocytes undergoing browning, the mRNA level of FABP4 is significantly increased upon treatment with the PPARG synthetic agonist rosiglitazone (Barquissau et al. 2016: supplementary information, Table S3). In human monocytes, mRNA level of FABP4 is significantly increased upon treatment with the natural PPARG ligand 15d-PGJ2 (Pelton et al. 1999).
In mouse brown preadipocytes expressing histone 3 mutant H3.3 K4M, the expression of Fabp4 is severely reduced (Jang et al. 2019). Deletion of SET domains of Kmt2c and Kmt2d in mouse brown preadipocytes prevents induction of Fabp4 during adipogenesis (Jang et al. 2019).
aP2 gene (FABP4) [nucleoplasm] → FABP4 [lipid droplet]
Activators (+): Activated PPARG:RXRA:FABP4 gene:H3K4me1-Nucleosomes:MLL4,(MLL3)-ASCOM [nucleoplasm] (active unit: MLL4-ASCOM,(MLL3-ASCOM), PPARG natural ligands, PPARG:RXRA, RXRA natural ligands, (NCOA1, NCOA2, NCOA3))
Evidence (PubMed): 18039840, 10425206, 21979952, 7838715, 12754253, 19583951, 16936200, 19047629, 27110487, 30335158

Step 14: PNPLA2 gene expression is stimulated by PPARG:RXRA:MLL4,(MLL3)-ASCOM complex
Expression of the PNPLA2 gene, encoding Patatin-like phospholipase domain-containing protein 2, also known as Adipose triglyceride lipase (ATGL), is positively regulated in fat tissue by the PPARG:RXRA heterodimer and KMT2C (MLL3)/KMT2D (MLL4) histone methyltransferase complexes. By qRT-PCR in primary human white adipocytes undergoing browning, the mRNA level of PNPLA2 is significantly increased upon treatment with the PPARG agonist rosiglitazone (Barquissau et al. 2016: supplementary information, Figure S3). Expression of the Pnpla2 gene is severely reduced in differentiating mouse brown preadipocytes expressing histone H3.3 K4M mutant or Kmt2c (Mll3) and Kmt2d (Mll4) with deleted SET domains (Jang et al. 2019: RNA-seq, supplementary information).
PNPLA2 gene [nucleoplasm] → PNPLA2 [lipid droplet]
Activators (+): Activated PPARG:RXRA:PNPLA2 gene:H3K4me1-Nucleosomes:MLL4,(MLL3)-ASCOM [nucleoplasm] (active unit: MLL4-ASCOM,(MLL3-ASCOM), PPARG natural ligands, PPARG:RXRA, RXRA natural ligands, (NCOA1, NCOA2, NCOA3))
Evidence (PubMed): 27110487, 30335158

Step 15: LPIN1 gene expression is stimulated by PPARG:RXRA:MLL4,(MLL3)-ASCOM complex
Expression of the LPIN1 (LPN, also known as Lipin) gene, encoding magnesium-dependent phosphatidate phosphatase enzyme responsible for conversion of phosphatidic acid (PA) to diacylglycerol (DAG) during triglyceride, phosphatidylcholine and phosphatidylethanolamine biosynthesis (reviewed in Welcome et al. 2025), is positively regulated by PPARG:RXRA heterodimers and KMT2C (MLL3)/KMT2D (MLL4) histone methyltransferase complexes. In differentiating primary human adipocytes, LPIN1 mRNA levels are reduced upon antisense-mediated knockdown of PPARG mRNA (Perera et al. 2006, Supplementary materials Table 2). Expression of LPIN1 splicing isoform beta (Lipin-beta) mRNA is increased in fat tissue of human subjects treated with PPARG agonist pioglitazone, and correlates with increased mRNA levels of other PPARG-responsive genes, such as SCD, but this correlation is not seen for LPIN1 splicing isoform alpha (Lipin-alpha) (Yao-Borengasser et al. 2008). This implies that alpha and beta splicing isoforms of LPIN1 may be differentially regulated by PPARG (Yao-Borengasser et al. 2008). Expression of the Lpin1 gene is severely reduced in differentiating mouse brown preadipocytes expressing histone H3.3 K4M mutant or Kmt2c (Mll3) and Kmt2d (Mll4) with deleted SET domains (Jang et al. 2019: RNA-seq, supplementary information).
LPIN1 gene [nucleoplasm] → LPIN1 [endoplasmic reticulum membrane]
Activators (+): Activated PPARG:RXRA:LPIN1 gene:H3K4me1-Nucleosomes:MLL4,(MLL3)-ASCOM [nucleoplasm] (active unit: MLL4-ASCOM,(MLL3-ASCOM), PPARG natural ligands, PPARG:RXRA, RXRA natural ligands, (NCOA1, NCOA2, NCOA3))
Evidence (PubMed): 18697866, 16380219, 30335158, 39948013

Step 16: ACSS3 gene expression is stimulated by PPARG2:RXRA:MLL4(MLL3)-ASCOM complex
Based on a mouse model of hepatic steatosis, expression of the ACSS3 gene, encoding Acyl-CoA synthetase short-chain family member 3 that localizes to the mitochondrial matrix, is directly stimulated by PPARG2 and the MLL4 complex (Kim et al. 2016).
ACSS3 gene [nucleoplasm] → ACSS3 [mitochondrial matrix]
Activators (+): Activated p-Y78,Y102-PPARG2:RXRA:ACSS3 gene:H3K4me1-nucleosomes:MLL4-ASCOM,(MLL3-ASCOM) [nucleoplasm]
Evidence (PubMed): 27806304

Step 17: THRSP gene expression is stimulated by PPARG2:RXRA:MLL4,(MLL3)-ASCOM complex
Based on a mouse model of hepatic steatosis, expression of the THRSP gene, encoding Thyroid hormone inducible hepatic protein, is directly stimulated by PPARG2 and the KMT2D (MLL4) complex (Kim et al. 2016). Expression of the Thrsp gene is severely reduced in differentiating mouse brown preadipocytes expressing histone H3.3 K4M mutant or Kmt2c (Mll3) and Kmt2d (Mll4) with deleted SET domains (Jang et al. 2019: RNA seq, supplementary information).
THRSP gene [nucleoplasm] → THRSP [cytosol]
Activators (+): Activated p-Y78,Y102-PPARG2:RXRA:THRSP gene:H3K4me1-nucleosomes:MLL4-ASCOM,(MLL3-ASCOM) [nucleoplasm]
Evidence (PubMed): 27806304, 30335158

Step 18: PHLDA1 binds PPARG
Based on studies in mouse, PHLDA1 (TDAG51) forms a complex with PPARG before the onset of adipogenic differentiation. The interaction involves multiple regions of PHLDA1, including PHL (pleckstrin homology-like), QQ (glutamine repeat), and PQ (proline-glutamine repeat) domains, but not the PH (pleckstrin homology) domain (amino acids 202-262 in mouse, corresponding to 208-268 in human PHLDA1). The PPARG region involved in the interaction lies between amino acid residues 140 and 505 and contains DBD (DNA binding domain), hinge, LBD (ligand binding domain), and AF-2 (activation function-2) domains. The binding of PHLDA1 to PPARG is not affected by the presence of PPARG ligands (Kim et al. 2021). Although the mouse study used recombinant PPARG2 isoform, the PPARG domains involved in the interaction with PHLDA1 are also present in the PPARG1 isoform. Therefore, both isoforms are included in the set, as well as the ABL1-phosphorylated PPARG2 (p-Y78,Y102-PPARG2).
PPARG1, PPARG2, p-Y78,Y102-PPARG2 + PHLDA1 → PHLDA1:PPARG
Compartment: nucleoplasm
Where:
  PPARG1, PPARG2, p-Y78,Y102-PPARG2 = any of PPARG1, PPARG2, p-Y78,Y102-PPARG2
  PHLDA1:PPARG = complex of PPARG1, PPARG2, p-Y78,Y102-PPARG2, PHLDA1
Evidence (PubMed): 33335079

Step 19: ACSL1 gene expression is stimulated by PPARG:RXRA:MLL4,(MLL3)-ASCOM complex
Expression of the ACSL1 gene, encoding Long-chain-fatty-acid-CoA ligase 1, is positively regulated in fat tissue by the PPARG:RXRA heterodimer and KMT2C (MLL3)/KMT2D (MLL4) histone methyltransferase complexes. In differentiating primary human adipocytes, ACSL1 (FACL1) mRNA level is significantly reduced upon antisense-mediated knockdown of PPARG mRNA (Perera et al. 2006, Supplementary materials Table 2). Expression of the ACSL1 gene is severely reduced in differentiating mouse brown preadipocytes expressing histone H3.3 K4M mutant or Kmt2c (Mll3) and Kmt2d (Mll4) with deleted SET domains (Jang et al. 2019: RNA-seq, supplementary information).
ACSL1 gene [nucleoplasm] → ACSL1 [mitochondrial outer membrane]
Activators (+): Activated PPARG:RXRA:ACSL1 gene:H3K4me1-Nucleosomes:MLL4,(MLL3)-ASCOM [nucleoplasm] (active unit: MLL4-ASCOM,(MLL3-ASCOM), PPARG natural ligands, PPARG:RXRA, RXRA natural ligands, (NCOA1, NCOA2, NCOA3))
Evidence (PubMed): 16380219, 30335158

Step 20: ELOVL5 gene expression is stimulated by PPARG2:RXRA:MLL4(MLL3)-ASCOM complex
Based on a mouse model of hepatic steatosis, expression of the ELOVL5 gene, encoding Elongation of very long chain fatty acids protein 5 that localizes to the endoplasmic reticulum membrane, is directly stimulated by PPARG2 and the KMT2D (MLL4) complex (Kim et al. 2016). Elovl5 gene expression is reduced in differentiating mouse brown preadipocytes expressing histone H3.3 K4M mutant or Kmt2c (Mll3) and Kmt2d (Mll4) with deleted SET domains (Jang et al. 2019: RNA seq, supplementary information).
ELOVL5 gene [nucleoplasm] → ELOVL5 [endoplasmic reticulum membrane]
Activators (+): Activated p-Y78,Y102-PPARG2:RXRA:ELOVL5 gene:H3K4me1-nucleosomes:MLL4-ASCOM,(MLL3-ASCOM) [nucleoplasm]
Evidence (PubMed): 27806304, 30335158